Organism: Homo sapiens

Regulation collected from pathway and interaction resources:
Binding partners, no direction known: CPSF1+CPSF2+CPSF3+CPSF4 [SPIKE; PMID 20211174]; CPSF6+NUDT21 [SPIKE; PMID 20211174]

Intercellular roles and location: intracellular

Target: CSTF1+CSTF2+CSTF3
Identifier: complex of P33240_Q05048_Q12996